MNXR172952: gamma-glutamyltransferase

Reaction: L-gamma-Glutamyl-3-carboxy-p-nitroanilide + glycylglycine = L-Glutamylglycylglycine + 5-Amino-2-nitrobenzoic acid
Not balanced or not checked.
Compounds:
- L-gamma-Glutamyl-3-carboxy-p-nitroanilide (MNXM1100239; sabiorkM:31260)
- glycylglycine (MNXM727715; chebi:356445), C4H8N2O3, charge 0, SMILES [NH3+]CC(=O)NCC(=O)[O-]
- L-Glutamylglycylglycine (MNXM164870; sabiorkM:25327)
- 5-Amino-2-nitrobenzoic acid (MNXM166528; sabiorkM:23206), C7H6N2O4, charge 0, SMILES NC1=CC(C(=O)O)=C([N+](=O)[O-])C=C1
EC numbers: 2.3.2.2 (gamma-glutamyltransferase)

The same reaction in each source database:
- SABIO-RK 15184: Glycylglycine + L-gamma-Glutamyl-3-carboxy-p-nitroanilide = 5-Amino-2-nitrobenzoic acid + L-Glutamylglycylglycine
